MNXR134022: pyruvate kinase

Reaction: Inosine-1-oxide 5'-diphosphate (MNXM167994) + phosphoenolpyruvate (MNXM73) = Inosine-1-oxide 5'-triphosphate (MNXM167995) + pyruvate (MNXM23)
Not balanced or not checked.
EC numbers: 2.7.1.40 (pyruvate kinase)

The same reaction in each source database:
- SABIO-RK 9812: Phosphoenolpyruvate + Inosine-1-oxide 5'-diphosphate = Pyruvate + Inosine-1-oxide 5'-triphosphate
